Text mining of the figure suggests these Homo sapiens genes: RHOA, STAT3, GAP43, CD44
Text mining of the figure suggests these Mus musculus genes: Rhoa, Stat3, Gap43, Cd44

Caption: Signaling pathways following peripheral nerve injury. All pathways are excitatory acting to enhance axonal growth except the Rho/ROCK inhibitory pathway indicated in red. Modified from []. Myelin-associated glycoprotein (MAG), Nogo receptor (Ngr), p75 neurotropic receptor (p75 NTR), Ras homolog family member A (RhoA), Cyclic Adenosine Monophosphate (cAMP), Protein kinase A (PKA), cAMP-response Element-Binding Protein (CREB), Interleukin-6 (IL-6), Signal Transducer and Activator of Transcription 3 (STAT3) [].
Paper: Repurposing Small Molecules to Target PPAR-γ as New Therapies for Peripheral Nerve Injuries. Melissa L. D. Rayner, et al. Biomolecules. 2021 Sep;11(9):1301. PMC8465622, F1
Pathway figure: Repurposing Small Molecules to Target PPARG as New Therapies for Peripheral Nerve Injuries
